MNXR156278: CDP-ethanolamine: diacylglycerol ethanolamine phosphotransferase (18:0/18:3(6Z,9Z,12Z))

Reaction: 1,2-Diacyl-sn-glycerol(18:0/18:3(6Z,9Z,12Z)) (MNXM1091537) + CDP-ethanolamine (MNXM1103456) = Phosphatidylethanolamine(18:0/18:3(6Z,9Z,12Z)) (MNXM1093871) + CMP (MNXM1103302)
Not balanced or not checked.
Compounds:
- 1,2-Diacyl-sn-glycerol(18:0/18:3(6Z,9Z,12Z)) (MNXM1091537; biggM:12dgr180183n6)
- CDP-ethanolamine (MNXM1103456; chebi:57876), C11H19N4O11P2, charge -1, SMILES NC1=NC(=O)N([C@@H]2O[C@H](COP(=O)([O-])OP(=O)([O-])OCC[NH3+])[C@@H](O)[C@H]2O)C=C1
- Phosphatidylethanolamine(18:0/18:3(6Z,9Z,12Z)) (MNXM1093871; biggM:pe180183n6)
- CMP (MNXM1103302; chebi:60377), C9H12N3O8P, charge -2, SMILES NC1=NC(=O)N([C@@H]2O[C@H](COP(=O)([O-])[O-])[C@@H](O)[C@H]2O)C=C1

The same reaction in each source database:
- BiGG ETHAPT_STC_GLNA_c (CDP-ethanolamine: diacylglycerol ethanolamine phosphotransferase (18:0/18:3(6Z,9Z,12Z))): CMP C9H12N3O8P + H+ + Phosphatidylethanolamine(18:0/18:3(6Z,9Z,12Z)) = CDPethanolamine C11H19N4O11P2 + 1,2-Diacyl-sn-glycerol(18:0/18:3(6Z,9Z,12Z))
